microRNA: hsa-miR-6852-3p
Species: Homo sapiens
Database: miRTarBase
Content: experimentally tested microRNA to target interactions; genes are those of the organism named

Weak evidence from HITS-CLIP, PMID 19536157 (15):
- NPVF (neuropeptide VF precursor)
- TRIP11 (thyroid hormone receptor interactor 11)
- H2BC5 (H2B clustered histone 5)
- GMPR (guanosine monophosphate reductase)
- CDS2 (CDP-diacylglycerol synthase 2)
- TP53INP2 (tumor protein p53 inducible nuclear protein 2)
- KCNJ10 (potassium inwardly rectifying channel subfamily J member 10)
- LCOR (ligand dependent nuclear receptor corepressor)
- TNFRSF1B (TNF receptor superfamily member 1B)
- FNBP4 (formin binding protein 4)
- GCK (glucokinase)
- UBD (ubiquitin like modifier D)
- ZNF154 (zinc finger protein 154)
- LINC03040 (long independently transcribed non-coding RNA 3040)
- SAMD4A (sterile alpha motif domain containing 4A)

Weak evidence from HITS-CLIP, PMID 23313552 (1):
- CEMIP2 (cell migration inducing hyaluronidase 2)

Weak evidence from HITS-CLIP, PMID 23824327 (33):
- ANTXR1 (ANTXR cell adhesion molecule 1)
- ATP2B3 (ATPase plasma membrane Ca2+ transporting 3)
- B3GNT6 (UDP-GlcNAc:betaGal beta-1,3-N-acetylglucosaminyltransferase 6)
- C15orf40 (chromosome 15 open reading frame 40)
- C1orf115 (chromosome 1 open reading frame 115)
- CBY3 (chibby family member 3)
- CCBE1 (collagen and calcium binding EGF domains 1)
- DIP2C (DIP2 acetate--CoA ligase C (putative))
- ELOC (elongin C)
- FAHD2A (fumarylacetoacetate hydrolase domain containing 2A)
- FGD1 (FYVE, RhoGEF and PH domain containing 1)
- FOXE1 (forkhead box E1)
- GATD3 (glutamine amidotransferase class 1 domain containing 3)
- GLIS3 (GLIS family zinc finger 3)
- KLHL21 (kelch like family member 21)
- LINC00598 (long independently transcribed non-coding RNA 598)
- LIPC (lipase C, hepatic type)
- MCU (mitochondrial calcium uniporter)
- MVB12B (multivesicular body subunit 12B)
- NDUFA10 (NADH:ubiquinone oxidoreductase subunit A10)
- POU3F1 (POU class 3 homeobox 1)
- PTGFRN (prostaglandin F2 receptor inhibitor)
- RAB43 (RAB43, member RAS oncogene family)
- SERPINA3 (serpin family A member 3)
- TRIB1 (tribbles pseudokinase 1)
- TTYH3 (tweety family member 3)
- UBXN2A (UBX domain protein 2A)
- URGCP-MRPS24 (URGCP-MRPS24 readthrough)
- VDAC2 (voltage dependent anion channel 2)
- VWA1 (von Willebrand factor A domain containing 1)
- WDFY2 (WD repeat and FYVE domain containing 2)
- ZMAT3 (zinc finger matrin-type 3)
- ZNF281 (zinc finger protein 281)

Weak evidence from HITS-CLIP, PMID 27418678 (1):
RGS16

Weak evidence from HITS-CLIP, PMID 28735896 (3):
- DR1 (down-regulator of transcription 1)
- P2RY11 (purinergic receptor P2Y11)
- PTPRT (protein tyrosine phosphatase receptor type T)

Weak evidence from PAR-CLIP, PMID 20371350 (2):
MMAB, SIVA1

Weak evidence from PAR-CLIP, PMID 21572407 (6):
NHS, ING1, WIPI2, RB1, SLC1A5, PRDM4

Weak evidence from PAR-CLIP, PMID 22012620 (3):
- ZNF678 (zinc finger protein 678)
- GTPBP10 (GTP binding protein 10)
- CSNK2A1 (casein kinase 2 alpha 1)

Weak evidence from PAR-CLIP, PMID 22291592 (1):
- MC2R (melanocortin 2 receptor)

Weak evidence from PAR-CLIP, PMID 23592263 (1):
- ADRB1 (adrenoceptor beta 1)

Weak evidence from PAR-CLIP, PMID 26701625 (5):
HDGF, CAPN15, PKM, CSTPP1, PKMYT1

Weak evidence from PAR-CLIP, PMID 27292025 (5):
- PMEPA1 (prostate transmembrane protein, androgen induced 1)
- ANGEL2 (angel homolog 2)
- OLFML2A (olfactomedin like 2A)
- NR3C1 (nuclear receptor subfamily 3 group C member 1)
- ESS2 (ess-2 spliceosome associated protein)
